SEED subsystem: Mannitol Utilization

Functional roles, each with the reactions it catalyses.

Multiple polyol-specific dehydrogenase (EC 1.1.1.-)
  rxn00629: NAD + D-Mannitol <=> NADH + H+ + D-Fructose
Fructokinase (EC 2.7.1.4)
  rxn00547: ATP + D-Fructose <=> ADP + H+ + D-fructose-6-phosphate
Mannitol-1-phosphate 5-dehydrogenase (EC 1.1.1.17)
  rxn00546: NAD + D-mannitol, 1-(dihydrogenphosphate) <=> NADH + H+ + D-fructose-6-phosphate
Phosphocarrier protein of PTS system
  rxn02005: Phosphoenolpyruvate [inside] + TRHL [outside] => Pyruvate [inside] + Trehalose 6-phosphate [inside]
  rxn05226: D-Glucose [outside] + Phosphoenolpyruvate [inside] => Pyruvate [inside] + D-glucose-6-phosphate [inside]
  rxn05485: Phosphoenolpyruvate [inside] + N-Acetyl-D-glucosamine [outside] <=> Pyruvate [inside] + N-Acetyl-D-glucosamine 6-phosphate [inside]
  rxn05501: Phosphoenolpyruvate [inside] + Ursin [outside] => Pyruvate [inside] + Arbutin-6P [inside]
  rxn05560: Phosphoenolpyruvate [inside] + D-Fructose [outside] => Pyruvate [inside] + D-fructose-1-phosphate [inside]
  rxn05567: Phosphoenolpyruvate [inside] + Dulcose [outside] <=> Pyruvate [inside] + Galactitol 1-phosphate [inside]
  rxn05569: Phosphoenolpyruvate [inside] + GLUM [outside] <=> Pyruvate [inside] + D-Glucosamine phosphate [inside]
  rxn05607: Phosphoenolpyruvate [inside] + Maltose [outside] => Pyruvate [inside] + maltose-6-phosphate [inside]
  rxn05610: Phosphoenolpyruvate [inside] + D-Mannose [outside] => Pyruvate [inside] + D-mannose-6-phosphate [inside]
  rxn05617: Phosphoenolpyruvate [inside] + D-Mannitol [outside] => Pyruvate [inside] + D-mannitol, 1-(dihydrogenphosphate) [inside]
  rxn05647: Phosphoenolpyruvate [inside] + Salicin [outside] => Pyruvate [inside] + Salicin-6P [inside]
  rxn05655: Phosphoenolpyruvate [inside] + Sucrose [outside] <=> Pyruvate [inside] + 6-Phosphosucrose [inside]
  rxn10184: Phosphoenolpyruvate [inside] + Sorbitol [outside] => Pyruvate [inside] + D-glucitol 6-phosphate [inside]
Phosphoenolpyruvate-protein phosphotransferase of PTS system (EC 2.7.3.9)
  rxn02005: Phosphoenolpyruvate [inside] + TRHL [outside] => Pyruvate [inside] + Trehalose 6-phosphate [inside]
  rxn05226: D-Glucose [outside] + Phosphoenolpyruvate [inside] => Pyruvate [inside] + D-glucose-6-phosphate [inside]
  rxn05485: Phosphoenolpyruvate [inside] + N-Acetyl-D-glucosamine [outside] <=> Pyruvate [inside] + N-Acetyl-D-glucosamine 6-phosphate [inside]
  rxn05501: Phosphoenolpyruvate [inside] + Ursin [outside] => Pyruvate [inside] + Arbutin-6P [inside]
  rxn05560: Phosphoenolpyruvate [inside] + D-Fructose [outside] => Pyruvate [inside] + D-fructose-1-phosphate [inside]
  rxn05567: Phosphoenolpyruvate [inside] + Dulcose [outside] <=> Pyruvate [inside] + Galactitol 1-phosphate [inside]
  rxn05569: Phosphoenolpyruvate [inside] + GLUM [outside] <=> Pyruvate [inside] + D-Glucosamine phosphate [inside]
  rxn05607: Phosphoenolpyruvate [inside] + Maltose [outside] => Pyruvate [inside] + maltose-6-phosphate [inside]
  rxn05610: Phosphoenolpyruvate [inside] + D-Mannose [outside] => Pyruvate [inside] + D-mannose-6-phosphate [inside]
  rxn05617: Phosphoenolpyruvate [inside] + D-Mannitol [outside] => Pyruvate [inside] + D-mannitol, 1-(dihydrogenphosphate) [inside]
  rxn05647: Phosphoenolpyruvate [inside] + Salicin [outside] => Pyruvate [inside] + Salicin-6P [inside]
  rxn05655: Phosphoenolpyruvate [inside] + Sucrose [outside] <=> Pyruvate [inside] + 6-Phosphosucrose [inside]
  rxn10184: Phosphoenolpyruvate [inside] + Sorbitol [outside] => Pyruvate [inside] + D-glucitol 6-phosphate [inside]
PTS system, mannitol-specific IIA component (EC 2.7.1.69)
  rxn05617: Phosphoenolpyruvate [inside] + D-Mannitol [outside] => Pyruvate [inside] + D-mannitol, 1-(dihydrogenphosphate) [inside]
PTS system, mannitol-specific IIB component (EC 2.7.1.69)
  rxn05617: Phosphoenolpyruvate [inside] + D-Mannitol [outside] => Pyruvate [inside] + D-mannitol, 1-(dihydrogenphosphate) [inside]
PTS system, mannitol-specific IIC component (EC 2.7.1.69)
  rxn05617: Phosphoenolpyruvate [inside] + D-Mannitol [outside] => Pyruvate [inside] + D-mannitol, 1-(dihydrogenphosphate) [inside]

Class: Carbohydrates > Sugar alcohols